Organism: Mus musculus

Receptors in cell-cell communication lists:
- A0A0B4J1F3: listed by OmniPath ligrecextra; PMID 20193018, 19564354
- E9Q1Z6: listed by OmniPath ligrecextra; PMID 20193018, 19564354
- F6PZL4: listed by OmniPath ligrecextra; PMID 20193018, 19564354
- F8VQ94: listed by OmniPath ligrecextra; PMID 20193018, 19564354
- Pira2: listed by CellChatDB v2; [this ligand] signalling; cell-cell contact; PMID 19564354

Ligand: Bst2
Protein name: Bone marrow stromal antigen 2